Regulon: USA300HOU_0729 regulon
Organism: Staphylococcus aureus subsp. aureus USA300_TCH1516
Source: Abasy Atlas

Targets (74):
- USA300HOU_0175, capsular polysaccharide biosynthesis protein Cap5M
- Sauraur_010100009981, capsular polysaccharide biosynthesis protein CapE
- USA300HOU_0177, capsular polysaccharide biosynthesis protein Cap5O
- USA300HOU_0176, capsular polysaccharide biosynthesis protein Cap5N
- USA300HOU_0171, capsular polysaccharide biosynthesis protein Cap5I
- USA300HOU_0170, capsular polysaccharide biosynthesis protein Cap5H
- Sauraur_010100009986, capsular polysaccharide biosynthesis protein Cap5F
- USA300HOU_0172, capsular polysaccharide biosynthesis protein Cap5J
- Sauraur_010100008705, sensor histidine kinase SaeS
- Sauraur_010100004132, alpha-hemolysin
- USA300HOU_0164, capsular polysaccharide biosynthesis protein Cap5B
- USA300HOU_0821, extracellular matrix protein-binding protein
- splB (USA300HOU_1805), serine protease SplB
- Sauraur_010100006421, capsular polysaccharide biosynthesis protein Cap5M
- USA300HOU_1094, fibrinogen-binding protein
- Sauraur_010100006761, coagulase precursor
- splD (USA300HOU_1803), serine protease SplD
- USA300HOU_0435, superantigen-like protein
- USA300HOU_0436, hypothetical protein
- Sauraur_010100009961, capsular polysaccharide synthesis enzyme CapB
- Sauraur_010100009966, capsular polysaccharide biosynthesis protein Cap5C
- USA300HOU_0173, capsular polysaccharide synthesis protein Cap5K
- USA300HOU_2013, leukocidin subunit
- USA300HOU_2402, gamma-hemolysin component A
- Sauraur_010100004467, accessory gene regulator protein A
- Sauraur_010100001863, map protein, programmed frameshift
- Sauraur_010100006416, capsular polysaccharide biosynthesis protein Cap5L
- Sauraur_010100006431, capsular polysaccharide biosynthesis protein Cap5O
- Sauraur_010100006436, capsular polysaccharide biosynthesis protein Cap5P
- USA300HOU_0731, hypothetical protein
- Sauraur_010100004157, fibrinogen-binding protein
- Sauraur_010100008700, response regulator SaeR
- USA300HOU_0167, capsular polysaccharide biosynthesis protein Cap5E
- Sauraur_010100009991, capsular polysaccharide biosynthesis protein Cap5G
- USA300HOU_0165, capsular polysaccharide biosynthesis protein Cap5C
- splE (USA300HOU_1802), serine protease SplE
- Sauraur_010100009996, capsular polysaccharide biosynthesis protein Cap5H
- sbi (USA300HOU_2401), immunoglobulin G-binding protein SBI
- Sauraur_010100004162, hypothetical protein
- splC (USA300HOU_1804), serine protease SplC
- USA300HOU_0823, micrococcal nuclease
- Sauraur_010100011257, possible leukocidin subunit
- Sauraur_010100008690, hypothetical lipoprotein
- USA300HOU_2490, fibronectin-binding protein B
- USA300HOU_2491, fibronectin-binding protein A
- USA300HOU_0168, capsular polysaccharide biosynthesis protein Cap5F
- USA300HOU_0178, capsular polysaccharide biosynthesis protein Cap5P
- Sauraur_010100009335, peptidase S1 and S6 chymotrypsin/Hap
- USA300HOU_1099, alpha-hemolysin
- Sauraur_010100008695, hypothetical membrane protein
- USA300HOU_1095, fibrinogen-binding protein
- USA300HOU_1942, cell surface protein MapW2
- USA300HOU_2035, accessory gene regulator protein A
- USA300HOU_1090, hypothetical protein
- Sauraur_010100010001, capsular polysaccharide biosynthesis protein Cap5I
- Sauraur_010100004782, gamma hemolysin component C
- Sauraur_010100009956, capsular polysaccharide biosynthesis protein Cap5A
- Sauraur_010100001858, beta-hemolysin
- Sauraur_010100005172, staphylococcal exotoxin
- Sauraur_010100009340, S1B family serine protease SplC
- USA300HOU_0163, capsular polysaccharide biosynthesis protein Cap5A
- USA300HOU_2011, leukocidin subunit
- splF (USA300HOU_1801), serine protease SplF
- Sauraur_010100004187, hypothetical protein
- Sauraur_010100006998, extracellular matrix protein-binding protein
- Sauraur_010100006426, capsular polysaccharide biosynthesis protein Cap5N
- USA300HOU_0730, hypothetical protein
- Sauraur_010100004772, gamma-hemolysin component A
- USA300HOU_0728, sensor histidine kinase SaeS
- USA300HOU_0729, response regulator SaeR
- USA300HOU_2405, gamma hemolysin component B
- USA300HOU_2404, gamma hemolysin component C
- Sauraur_010100004757, immunoglobulin G-binding protein SBI
- USA300HOU_0174, capsular polysaccharide biosynthesis protein Cap5L
